CellML model: Modeling the interactions between osteoblast and osteoclast activities in bone remodeling

Publication: PMID 15234198

This CellML model represents the core model in the published paper. The model runs in both OpenCell and COR to recreate the published results. There is a unit inconsistency in the equation for pi_L.
ABSTRACT: We propose a mathematical model explaining the interactions between osteoblasts and osteoclasts, two cell types specialized in the maintenance of the bone integrity. Bone is a dynamic, living tissue whose structure and shape continuously evolves during life. It has the ability to change architecture by removal of old bone and replacement with newly formed bone in a localized process called remodeling. The model described here is based on the idea that the relative proportions of immature and mature osteoblasts control the degree of osteoclastic activity. In addition, osteoclasts control osteoblasts differentially depending on their stage of differentiation. Despite the tremendous complexity of the bone regulatory system and its fragmentary understanding, we obtain surprisingly good correlations between the model simulations and the experimental observations extracted from the literature. The model results corroborate all behaviors of the bone remodeling system that we have simulated, including the tight coupling between osteoblasts and osteoclasts, the catabolic effect induced by continuous administration of PTH, the catabolic action of RANKL, as well as its reversal by soluble antagonist OPG. The model is also able to simulate metabolic bone diseases such as estrogen deficiency, vitamin D deficiency, senescence and glucocorticoid excess. Conversely, possible routes for therapeutic interventions are tested and evaluated. Our model confirms that anti-resorptive therapies are unable to partially restore bone loss, whereas bone formation therapies yield better results. The model enables us to determine and evaluate potential therapies based on their efficacy. In particular, the model predicts that combinations of anti-resorptive and anabolic therapies provide significant benefits compared with monotherapy, especially for certain type of skeletal disease. Finally, the model clearly indicates that increasing the size of the pool of preosteoblasts is an essential ingredient for the therapeutic manipulation of bone formation. This model was conceived as the first step in a bone turnover modeling platform. These initial modeling results are extremely encouraging and lead us to proceed with additional explorations into bone turnover and skeletal remodeling.
The original paper reference is cited below:
Modeling the interactions between osteoblast and osteoclast activities in bone remodeling, Vincent Lemaire, Frank L. Tobin, Larry D. Greller, Carolyn R. Cho, and Larry J. Suva, 2004,Journal of Theoretical Biology, 229, 293-309. PubMed ID: 15234198

Component R
  values: R = 0 picomolar
  d(R)/dtime = DR * pi_C - DB / pi_C * R
Component B
  values: B = 0 picomolar
  d(B)/dtime = DB / pi_C * R - kB * B
Component C
  values: C = 0 picomolar
  d(C)/dtime = DC * pi_L - DA * pi_C * C
Component pi_L
  values: k1 = 0.01 second order rate constant, k2 = 10 first order rate constant, k3 = 0.00058 second order rate constant, k4 = 0.017 first order rate constant, K = 10 picomolar, ko = 0.35 first order rate constant, Io = 0 flux, IL = 0 flux, rL = 1000 flux, KOP = 200000 picomole day picomole cells, KLP = 3e+06 picomole picomole cells
  pi_L = k3 / k4 * KLP * pi_P * B / (1 + k3 * K / k4 + k1 / (k2 * ko) * (KOP / pi_P * R + Io)) * (1 + IL / rL)
Component model_parameters
  values: DA = 0.7 first order rate constant, DC = 0.0021 flux, DR = 0.0007 flux, kB = 0.189 first order rate constant, f0 = 0.05, dB = 0.7 first order rate constant, IP = 0 flux, kP = 86 first order rate constant, C_s = 0.005 picomolar, SP = 250 flux, k5 = 0.02 second order rate constant, k6 = 3 first order rate constant
  DB = f0 * dB
  pi_C = (C + f0 * C_s) / (C + C_s)
  pi_P = (P + P_0) / (P + P_s)
  P = IP / kP
  P_0 = SP / kP
  P_s = k6 / k5